Left side:
- asperterpenoid A [asperterpenoid A(1−)]: CHEBI:167512; formula C25H37O3, charge -1; SMILES CC(C)[C@H]1CC[C@@]2(C)CC[C@]3(CO)CC4=C(C(=O)[O-])CC[C@H]4[C@]4(C)C[C@@H]4[C@H]3[C@H]12
- 2 x reduced [NADPH--hemoprotein reductase]: GENERIC:11964; reactive part FMNH2 (CHEBI:57618)
- 2 x O2 [dioxygen]: CHEBI:15379; formula O2, charge 0; SMILES O=O
Right side:
- asperterpenoid B [asperterpenoid B(2−)]: CHEBI:167513; formula C25H34O4, charge -2; SMILES CC(C)[C@H]1CC[C@@]2(C)CC[C@]3(C(=O)[O-])CC4=C(C(=O)[O-])CC[C@H]4[C@]4(C)C[C@@H]4[C@H]3[C@H]12
- 2 x oxidized [NADPH--hemoprotein reductase]: GENERIC:11965; reactive part FMN (CHEBI:58210)
- 3 x H2O [water]: CHEBI:15377; formula H2O, charge 0; SMILES O
- 3 x H(+) [hydron]: CHEBI:15378; formula H, charge 1; SMILES [H+]
Reaction SMILES (left to right): [H][C@]12C[C@@]1(C)[C@]1([H])CCC(C(=O)[O-])=C1C[C@@]1(CO)CC[C@]3(C)CC[C@H](C(C)C)[C@@]3([H])[C@@]12[H].CC1=C(C)C=C2C(=C1)NC1=C(NC(=O)NC1=O)N2C[C@H](O)[C@H](O)[C@H](O)COP(=O)([O-])[O-].CC1=C(C)C=C2C(=C1)NC1=C(NC(=O)NC1=O)N2C[C@H](O)[C@H](O)[C@H](O)COP(=O)([O-])[O-].O=O.O=O>>[H][C@]12C[C@@]1(C)[C@]1([H])CCC(C(=O)[O-])=C1C[C@@]1(C(=O)[O-])CC[C@]3(C)CC[C@H](C(C)C)[C@@]3([H])[C@@]12[H].CC1=C(C)C=C2C(=C1)/N=C1/C(=O)[N-]C(=O)N=C1N2C[C@H](O)[C@H](O)[C@H](O)COP(=O)([O-])[O-].CC1=C(C)C=C2C(=C1)/N=C1/C(=O)[N-]C(=O)N=C1N2C[C@H](O)[C@H](O)[C@H](O)COP(=O)([O-])[O-].[H]O[H].[H]O[H].[H]O[H].[H+].[H+].[H+]
Status: approved, chemically balanced.

Enzymes curated in Swiss-Prot (1 proteins, 1 organisms):
- Talaromyces wortmannii (Penicillium wortmannii): astB, Cytochrome P450 monooxygenase astB (A0A3S9NM20; physiological direction left-to-right; experimental; PMID:30548032)

Literature: PMID:30548032

These participants make up RHEA:66840: asperterpenoid A + 2 reduced [NADPH--hemoprotein reductase] + 2 O2 = asperterpenoid B + 2 oxidized [NADPH--hemoprotein reductase] + 3 H2O + 3 H(+)
